Category: Neuropathy, Hereditary Sensory And Autonomic, Type IIA
Organism: Homo sapiens
Source: DisGeNet, disease

Members (4):
- KIF1A, RETREG1, SCN9A, WNK1